Reaction: oligosaccharide-diphosphodolichol phosphodolichohydrolase
KEGG reaction R04272

Equation:
Dolichyl diphosphooligosaccharide + H2O <=> Oligosaccharide phosphate + Dolichyl phosphate

Compounds:
H2O (C00001, H2O)
Dolichyl phosphate (C00110, C20H37O4P(C5H8)n)
Oligosaccharide phosphate (C03632, C16H28N2O14PR)
Dolichyl diphosphooligosaccharide (C04213, C36H63N2O17P2R(C5H8)n)

Substrate-product pairs:
Dolichyl phosphate / Dolichyl diphosphooligosaccharide (RC00002)
Oligosaccharide phosphate / Dolichyl diphosphooligosaccharide (RC00002)

Enzymes:
oligosaccharide-diphosphodolichol diphosphatase (EC 3.6.1.44)

Cross-references:
RHEA: 15208
